Organism: Homo sapiens

Regulation collected from pathway and interaction resources:
1. ROCK1 (Rho-associated protein kinase 1) activates [this gene product] [HINT, HPRD, PhosphoPoint, PhosphoSite, SIGNOR, Sparser, iPTMnet; PMID 12773565, 18946488, 15775972, 26816343]
2. TAOK2 (Serine/threonine-protein kinase TAO2) acts on [this gene product] [PhosphoSite; PMID 23622247, 32041905]
3. PRKCA (Protein kinase C alpha type) inhibits [this gene product] [SIGNOR; PMID 19723022]
4. Signalling regulators without a cited paper, each acts on [this gene product]: PRKCZ [PhosphoSite, iPTMnet]; TAOK1 [PhosphoSite]
5. AR (Androgen receptor) regulates transcription of [this gene product] [HTRIdb; PMID 20610535]
6. ASCL1 (Achaete-scute homolog 1) induces transcription of [this gene product] [Pavlidis2021; PMID 21435554]
7. FOXD3 (Forkhead box protein D3) induces transcription of [this gene product] [ExTRI, NTNU.Curated, TRRUST, DoRothEA confidence D; PMID 21478267]
8. TLE5 (TLE family member 5) induces transcription of [this gene product] [TRRUST; PMID 23546594]
9. hsa-miR-200b-3p targets the mRNA of [this gene product] [miRTarBase; PMID 20683643, 24151081, 24667864, 26254780, 26935796]
10. hsa-miR-17-5p targets the mRNA of [this gene product] [miRTarBase; PMID 22132820]
11. hsa-miR-200c targets the mRNA of [this gene product] [miRTarBase; PMID 23821457]
12. hsa-miR-503 targets the mRNA of [this gene product] [ncRDeathDB; PMID 24398307]
13. hsa-miR-503-3p targets the mRNA of [this gene product] [ncRDeathDB; PMID 24398307]
14. Phosphorylation at Ser7 by ROCK1 [PhosphoSite]
15. Phosphorylation at Ser11 by ROCK1 [PhosphoSite, SIGNOR, Sparser; PMID 15775972, 26816343]
16. Phosphorylation at Ser210 by TAOK1 [PhosphoSite]; TAOK2 [PhosphoSite]; PRKCZ [PhosphoSite]
17. Phosphorylation at Ser218 by ROCK1 [PhosphoSite]; TAOK1 [PhosphoSite]; TAOK2 [PhosphoSite]
18. Phosphorylation at Ser240 by ROCK1 [PhosphoSite]; TAOK1 [PhosphoSite]; TAOK2 [PhosphoSite]
19. Binding partners, no direction known: PLXNB1 [HINT, IntAct, SPIKE; PMID 12730235, 29040270, 14732713, 17145710]; SFN [HINT, SPIKE; PMID 36926879, 37130519, 15778465]; UBXN11 [HPRD, Lit-BM-17; PMID 11940653]; YWHAB [HINT, LMPID; PMID 23622247, 33961781]; YWHAZ [HINT, IntAct, LMPID, Lit-BM-17; PMID 23622247]

Intercellular roles and location: intracellular
NetPath pathways: Notch

Target: RND3
Identifier: P61587
Protein name: Rho-related GTP-binding protein RhoE